SLC9A5 (Homo sapiens): relations recorded in HumanCyc
Pathway Commons derived these pairs by rule from the database's reactions. Any PMIDs belong to those reactions, and may not test the pair.

SLC9A5 catalyses a step that follows the step catalysed by ATP1A1 [PMID 2430951, 2477373, 2536298, 2559024, 2838329, 7631746 and 12 more]; ATP1A2 [PMID 2430951, 2477373, 2536298, 2559024, 2838329, 7631746 and 12 more]; ATP1A3 [PMID 2430951, 2477373, 2536298, 2559024, 2838329, 7631746 and 12 more]; ATP1A4 [PMID 2430951, 2477373, 2536298, 2559024, 2838329, 7631746 and 12 more]; ATP1B1 [PMID 2430951, 2477373, 2536298, 2559024, 2838329, 7631746 and 12 more]; ATP1B2 [PMID 2430951, 2477373, 2536298, 2559024, 2838329, 7631746 and 12 more]; ATP1B3 [PMID 2430951, 2477373, 2536298, 2559024, 2838329, 7631746 and 12 more]; FXYD2 [PMID 2430951, 2477373, 2536298, 2559024, 2838329, 7631746 and 12 more]; NKAIN1; NKAIN2; NKAIN3; NKAIN4; SLC24A2; SLC24A3; SLC24A4; SLC24A5; SLC8A1; SLC8A2.
SLC9A5 catalyses a step that precedes the step catalysed by ATP1A1 [PMID 2430951, 2477373, 2536298, 2559024, 2838329, 7631746 and 12 more]; ATP1A2 [PMID 2430951, 2477373, 2536298, 2559024, 2838329, 7631746 and 12 more]; ATP1A3 [PMID 2430951, 2477373, 2536298, 2559024, 2838329, 7631746 and 12 more]; ATP1A4 [PMID 2430951, 2477373, 2536298, 2559024, 2838329, 7631746 and 12 more]; ATP1B1 [PMID 2430951, 2477373, 2536298, 2559024, 2838329, 7631746 and 12 more]; ATP1B2 [PMID 2430951, 2477373, 2536298, 2559024, 2838329, 7631746 and 12 more]; ATP1B3 [PMID 2430951, 2477373, 2536298, 2559024, 2838329, 7631746 and 12 more]; FXYD2 [PMID 2430951, 2477373, 2536298, 2559024, 2838329, 7631746 and 12 more]; NKAIN1; NKAIN2; NKAIN3; NKAIN4; SLC24A2; SLC24A3; SLC24A4; SLC24A5 [PMID 2536298, 7631746, 9933641, 10444453, 16850186, 18166528 and 2 more]; SLC8A1; SLC8A2.
SLC9A5 controls transport of the chemical sodium(1+) [PMID 2536298, 7631746, 9933641, 10444453, 16850186].